Reaction: 4-(hydroxylamino)-N,N-dimethylaniline (MNXM2616) + 1-Phenylbutan-2-one (MNXM819684) = N,N-dimethyl-4-nitrosoaniline (MNXM2697) + 1-Phenylbutan-2-ol (MNXM819683)
Mass and charge balanced.

The same reaction in each source database:
- SABIO-RK: N,N-Dimethyl-4-nitrosoaniline + 1-Phenylbutan-2-ol = 4-(Hydroxylamino)-N,N-dimethylaniline + 1-Phenylbutan-2-one

Names: alcohol dehydrogenase (nicotinoprotein)
EC numbers: 1.1.99.36 (alcohol dehydrogenase (nicotinoprotein))
Source identifiers: SABIO-RK 14271
MetaNetX MNXR172161
